TYR (tyrosinase (oculocutaneous albinism IA))
Signalling relations curated in SPIKE. Organism: Homo sapiens.

Upstream: SOX10 activates (+) TYR by transcription regulation [Murisier 2007, PMID 17516925]